Importin complex, KPNA4 variant
Organism: Homo sapiens
Complex Portal accession: CPX-1060
Also called: Karyopherin complex; IMA3-IMB1 complex; Importin complex alpha3-beta1
Assembly: Heterodimer

A nuclear import complex that functions as a nuclear import receptor for proteins containing a nuclear localisation signal (NLS). Subunit KPNA4 specifically and directly binds to substrates containing either a simple or bipartite NLS motif. Docking of the importin/substrate complex to the nuclear pore complex (NPC) is mediated by KPNB1. KPNB1 binds to nucleoporin FxFG repeats and the complex is subsequently translocated through the pore by an energy requiring, RAN-dependent mechanism. At the nucleoplasmic side of the NPC, RAN-GTP (P62826) binds to KPNB1, the three components separate and KPNA4 and KPNB1 are re-exported from the nucleus to the cytoplasm where GTP is hydrolysed. The directionality of nuclear import is thought to be conferred by an asymmetric distribution of the GTP- and GDP-bound forms of RAN between the cytoplasm and nucleus.

Properties: The N-terminal importin-beta-binding (IBB) domain of the alpha chain also contains the nuclear targeting signal. The beta chain interacts with RAN via its N-terminal HEAT domains and with the IBB domain of the alpha chain via its C-terminus. It probably binds the nuclear pore complex via several of its HEAT domains.

Gene Ontology: cytosol (GO:0005829); nucleoplasm (GO:0005654); protein import into nucleus (GO:0006606); nuclear import signal receptor activity (GO:0061608); NLS-dependent protein nuclear import complex (GO:0042564)

Components:
1. KPNA4 (Importin subunit alpha-3, UniProt O00629), 1 copy
2. KPNB1 (Importin subunit beta-1, UniProt Q14974), 1 copy

Evidence: physical interaction evidence used in manual assertion (ECO:0000353); intact:EBI-13941637
References: PMID 20818336, PMID 26173234